TARM1 (Homo sapiens): relations recorded in Comparative Toxicogenomics Database

TARM1 is affected by Aflatoxin B2 alpha [PMID 30157460]; Arsenic [PMID 25304211]; all-trans-retinoic acid [PMID 33167477]; benzo[a]pyrene [PMID 27901495]; propanal [PMID 26079696].